Organism: Homo sapiens

Regulation collected from pathway and interaction resources:
TSPAN33 (Tetraspanin-33) activates [this gene product] [IntAct, SIGNOR; PMID 23091066, 26686862, 30463011]
AXL (Tyrosine-protein kinase receptor UFO) acts on [this gene product] [Cellinker, HPRD, PhosphoPoint; PMID 16227584, 7822279]
ELAVL1 (ELAV-like protein 1) activates [this gene product] [SIGNOR; PMID 19221430]
ELAVL2 (ELAV-like protein 2) activates [this gene product] [SIGNOR; PMID 19221430]
ELAVL3 (ELAV-like protein 3) activates [this gene product] [SIGNOR; PMID 19221430]
ELAVL4 (ELAV-like protein 4) activates [this gene product] [SIGNOR; PMID 19221430]
EPHA3 (Ephrin type-A receptor 3) acts on [this gene product] [Cellinker, HPRD, PhosphoPoint; PMID 16239146]
TSPAN3 (Tetraspanin-3) acts on [this gene product] [Cellinker; PMID 31112308]
Signalling regulators without a cited paper, each inhibits [this gene product]: TIMP1, TIMP4 [Wang]
Signalling regulators without a cited paper, each activates [this gene product]: TSPAN12 [Wang]
PAX2 (Paired box protein Pax-2) induces transcription of [this gene product] [ExTRI, NTNU.Curated, TRRUST, DoRothEA confidence D; PMID 21876729, 21880579]
AR (Androgen receptor) regulates transcription of [this gene product] [HTRIdb; PMID 20610535]
FOXP3 (Forkhead box protein P3) regulates transcription of [this gene product] [HTRIdb; PMID 20554955]
HDAC1 (Histone deacetylase 1) represses transcription of [this gene product] [GOA; PMID 30599067]
SOX2 (Transcription factor SOX-2) induces transcription of [this gene product] [GOA; PMID 29253717]
SP1 (Transcription factor Sp1) induces transcription of [this gene product] [ARACNe-GTEx, SIGNOR, TRRUST, DoRothEA confidence A; PMID 21854868]
TBX2 (T-box transcription factor TBX2) represses transcription of [this gene product] [GOA; PMID 30599067]
USF1 (Upstream stimulatory factor 1) induces transcription of [this gene product] [SIGNOR; PMID 28624438]
hsa-miR-122a;hsa-miR-122 targets the mRNA of [this gene product] [miRTarBase; PMID 19726678, 25318895, 32512881]
hsa-miR-451a targets the mRNA of [this gene product] [miRTarBase; PMID 25151965, 32710569]
hsa-miR-140-3p targets the mRNA of [this gene product] [miRTarBase; PMID 38956605]
hsa-miR-144-3p targets the mRNA of [this gene product] [miRTarBase; PMID 32512881]
hsa-miR-365 targets the mRNA of [this gene product] [miRTarBase; PMID 32284760]
Binding partners, no direction known: CD81 [HINT, IntAct; PMID 19587294, 23091066]; CD9 [HINT, IntAct; PMID 23091066, 23289620, 26686862]; SH3D19 [HINT, HPRD; PMID 15280379, 25036101]

Intercellular roles and location: adhesion, cell adhesion, cell surface, cell surface enzyme, cell surface ligand, ecm regulator, extracellular, intracellular, plasma membrane, plasma membrane transmembrane, transmembrane, transmembrane predicted
NetPath pathways: Notch
SignaLink pathways: Notch

Target: ADAM10
Identifier: O14672
Protein name: Disintegrin and metalloproteinase domain-containing protein 10